A KEGG ortholog group

Reactions catalysed:
  ATP + D-Fructose <=> ADP + D-Fructose 1-phosphate (R00866)

Pathways:
  Fructose and mannose metabolism (map00051)
  Metabolic pathways (map01100)
  Microbial metabolism in diverse environments (map01120)

Functional classification:
  Enzymes > 2. Transferases > 2.7  Transferring phosphorus-containing groups > 2.7.1  Phosphotransferases with an alcohol group as acceptor > 2.7.1.3  this ortholog

Name of this ortholog: ketohexokinase
KEGG ortholog K27475
Symbol: khk
EC: 2.7.1.3

Cross-references:
  COG: COG0524
  GO: 0004454

References:
  Ortjohann M and Schonheit P. Identification and characterization of a novel type of ketohexokinase from the haloarchaeon Haloferax volcanii. FEMS Microbiol Lett fnae026 (2024) doi:10.1093/femsle/fnae026
